Organism: Saccharolobus islandicus (strain L.S.2.15 / Lassen #1) (Sulfolobus islandicus)

Sub-pathway: L-tryptophan from chorismate
Step 2 of 5: Anthranilate phosphoribosyltransferase, gene trpD (LS215_1417), UniProt C3MPW2, EC 2.4.2.18
  N-(5-phospho-beta-D-ribosyl)anthranilate + diphosphate = 5-phospho-alpha-D-ribose 1-diphosphate + anthranilate [RHEA:11768]
  Cofactors: Mg(2+)
  Evidence for the pathway: by sequence model

Pathway: L-tryptophan biosynthesis (amino-acid biosynthesis) in Saccharolobus islandicus (strain L.S.2.15 / Lassen #1) (Sulfolobus islandicus).
